SIX3: pathway-derived functional interactions
Reactome functional interaction network. Organism: Homo sapiens.

- SIX3 is acted on by [expression control] CTBP2, TCF12.